Polychlorinated Biphenyls
Ruditapes philippinarum, Comparative Toxicogenomics Database, MeSH D011078

Polychlorinated Biphenyls results in increased expression of protein:
- CAT (PMID 16291185)
